A compound

[Properties]
Formula: C11H15NO10
Exact mass: 321.0696
Mol weight: 321.24

[Reactions]
ATP + Citrate + L-Glutamate <=> ADP + Orthophosphate + this compound (R10677, EC 6.3.1.17)

[Pathways]
Alanine, aspartate and glutamate metabolism (map00250)
Metabolic pathways (map01100)

The compound described above: beta-Citryl-L-glutamate
KEGG compound C20775
Also called: beta-Citrylglutamate

[Cross-references]
PubChem: 254741242
PDB-CCD: BC8[PDBj]
